mitonafide
Simiiformes sp., Comparative Toxicogenomics Database, MeSH C019215

Effects on cell and tissue processes:
- mitonafide results in increased nucleic acid phosphodiester bond hydrolysis, in Cell Line, Transformed (PMID 2550774)
